Organism: Cronobacter sakazakii (strain ATCC BAA-894) (Enterobacter sakazakii)

Member: GTP 3',8-cyclase, gene moaA (ESA_02563), UniProt A7MJ10, EC 4.1.99.22
  GTP + AH2 + S-adenosyl-L-methionine = (8S)-3',8-cyclo-7,8-dihydroguanosine 5'-triphosphate + 5'-deoxyadenosine + L-methionine + A + H(+) [RHEA:49576]
  Cofactors: [4Fe-4S] cluster
  Function: Catalyzes the cyclization of GTP to (8S)-3',8-cyclo-7,8-dihydroguanosine 5'-triphosphate.
  Evidence for the pathway: by sequence model
Member: Cyclic pyranopterin monophosphate synthase, gene moaC (ESA_02561), UniProt A7MJ08, EC 4.6.1.17
  (8S)-3',8-cyclo-7,8-dihydroguanosine 5'-triphosphate = cyclic pyranopterin phosphate + diphosphate [RHEA:49580]
  Function: Catalyzes the conversion of (8S)-3',8-cyclo-7,8-dihydroguanosine 5'-triphosphate to cyclic pyranopterin monophosphate (cPMP).
  Evidence for the pathway: by sequence model

Pathway: molybdopterin biosynthesis (cofactor biosynthesis) in Cronobacter sakazakii (strain ATCC BAA-894) (Enterobacter sakazakii).
